Reaction: ATP:acylglycerol 3-phosphotransferase
KEGG reaction R03754

## Equation
ATP + Acylglycerol <=> ADP + Acyl-sn-glycerol 3-phosphate

## Compounds
* ATP (C00002, C10H16N5O13P3)
* ADP (C00008, C10H15N5O10P2)
* Acyl-sn-glycerol 3-phosphate (C03849)
* Acylglycerol (C15590)

## Substrate-product pairs
* ATP / ADP (RC00002)

## Enzymes
* acylglycerol kinase (EC 2.7.1.94)

## Comment
* general reaction (see R02757 and R02758)

## Cross-references
* RHEA: 19296
